Pathway figure: Hypoxia pathway proteins-microRNA-phosphodiesterase crosstalk in steroidogenesis regulation
Paper: Intertwined regulators: hypoxia pathway proteins, microRNAs, and phosphodiesterases in the control of steroidogenesis. Stephen Ariyeloye, et al. Pflugers Arch. 2024 Feb 15;476(9). PMC11310285, F2
Text mining of the figure suggests these Homo sapiens genes: HIF1A, PDE8B, PDE2A, STAR, CYP11A1, CYP17A1, CYP11B1, HSD11B2, HSD11B1

Caption: Hypoxia pathway proteins-microRNA-phosphodiesterase crosstalk in steroidogenesis regulation. Hypoxia regulates steroid production through either direct binding of HIFs to the HREs in the promoter of steroidogenic enzymes or by a crosstalk of HIFs with other regulators such as microRNAs (miRNAs) and phosphodiesterases (PDE) (see further). The expression and activity of steroidogenic enzymes as well as steroidogenesis are regulated by miRNAs and PDE. MiRNAs and PDE are also regulated by each other, which ultimately impacts steroidogenesis either positively or negatively. MiRNAs may also target Hif1α. Hypoxia is able to alter the expression and activity of miRNAs and PDE, which ultimately affects steroid production
